Curated chemical-gene interactions, Comparative Toxicogenomics Database
Organism: Canis lupus familiaris

Effects on cell and tissue processes:
- the compound results in increased response to oxidative stress, in Neutrophils, Cells, Cultured (PMID 7775158)

Compound: 4'-chlorodiazepam (MeSH C028513)
